TLR4,TRAF6,MYD88,IRAK1 Complex

Organism: Homo sapiens

Subunits:
Interleukin-1 receptor-associated kinase 1 (IRAK1, UniProt P51617), EC 2.7.11.1. Serine/threonine-protein kinase that plays a critical role in initiating innate immune response against foreign pathogens. Involved in Toll-like receptor (TLR) and IL-1R signaling pathways. Is rapidly recruited by MYD88 to the receptor-signaling complex upon TLR activation. Association with MYD88 leads to IRAK1 phosphorylation by IRAK4 and subsequent autophosphorylation and kinase activation. Phosphorylates E3 ubiquitin ligases Pellino proteins (PELI1, PELI2 and PELI3) to promote pellino-mediated polyubiquitination of IRAK1. Then, the ubiquitin-binding domain of IKBKG/NEMO binds to polyubiquitinated IRAK1 bringing together the IRAK1-MAP3K7/TAK1-TRAF6 complex and the NEMO-IKKA-IKKB complex. In turn, MAP3K7/TAK1 activates IKKs (CHUK/IKKA and IKBKB/IKKB) leading to NF-kappa-B nuclear translocation and activation. Alternatively, phosphorylates TIRAP to promote its ubiquitination and subsequent degradation. Phosphorylates the interferon regulatory factor 7 (IRF7) to induce its activation and translocation to the nucleus, resulting in transcriptional activation of type I IFN genes, which drive the cell in an antiviral state. When sumoylated, translocates to the nucleus and phosphorylates STAT3.
Myeloid differentiation primary response protein MyD88 (MYD88, UniProt Q99836). Adapter protein involved in the Toll-like receptor and IL-1 receptor signaling pathway in the innate immune response (PubMed:15361868, PubMed:18292575). Acts via IRAK1, IRAK2, IRF7 and TRAF6, leading to NF-kappa-B activation, cytokine secretion and the inflammatory response (PubMed:15361868, PubMed:24316379, PubMed:19506249). Increases IL-8 transcription (PubMed:9013863). Involved in IL-18-mediated signaling pathway. Activates IRF1 resulting in its rapid migration into the nucleus to mediate an efficient induction of IFN-beta, NOS2/INOS, and IL12A genes. MyD88-mediated signaling in intestinal epithelial cells is crucial for maintenance of gut homeostasis and controls the expression of the antimicrobial lectin REG3G in the small intestine (By similarity).
TNF receptor-associated factor 6 (TRAF6, UniProt Q9Y4K3), EC 2.3.2.27. E3 ubiquitin ligase that, together with UBE2N and UBE2V1, mediates the synthesis of 'Lys-63'-linked-polyubiquitin chains conjugated to proteins, such as IKBKG, IRAK1, AKT1 and AKT2. Also mediates ubiquitination of free/unanchored polyubiquitin chain that leads to MAP3K7 activation. Leads to the activation of NF-kappa-B and JUN. May be essential for the formation of functional osteoclasts. Seems to also play a role in dendritic cells (DCs) maturation and/or activation. Represses c-Myb-mediated transactivation, in B-lymphocytes. Adapter protein that seems to play a role in signal transduction initiated via TNF receptor, IL-1 receptor and IL-17 receptor. Regulates osteoclast differentiation by mediating the activation of adapter protein complex 1 (AP-1) and NF-kappa-B, in response to RANK-L stimulation. Together with MAP3K8, mediates CD40 signals that activate ERK in B-cells and macrophages, and thus may play a role in the regulation of immunoglobulin production.
Toll-like receptor 4 (TLR4, UniProt O00206). Cooperates with LY96 and CD14 to mediate the innate immune response to bacterial lipopolysaccharide (LPS). Acts via MYD88, TIRAP and TRAF6, leading to NF-kappa-B activation, cytokine secretion and the inflammatory response

Regulation:
[TLR4,TRAF6,MYD88,IRAK1 Complex:lipopolysaccharide] activates (+) CHUK,MAP3K14,MAP3K1 Complex